mitochondrial POLG (mitochondrial DNA polymerase gamma)
Signalling relations curated in SPIKE. Organism: Homo sapiens.

Complex with members: POLG, POLG2
Downstream: mitochondrial POLG activates (+) the regulation of End of the repair process by SSB, acting on SSB [Maynard 2009, PMID 18978338]